Organism: Homo sapiens
Source: DisGeNet, disease

Members (20):
1. ACKR1, CD36, CISH, CR1, CRP, FCGR2A, FCGR2B, G6PD, GYPA, GYPB, GYPC, HBB, HP, ICAM1, LTBR, NCR3, NOS2, SLC4A1, TIRAP, TNF

Category: Malaria